MNXR153637: 4-galactosyl-N-acetylglucosaminide 3-alpha-L-fucosyltransferase

Reaction: GDP (MNXM1103287) + a neolactoside III(3)-alpha-Fuc-nLc4Cer (MNXM13369) = Paragloboside (MNXM729633) + GDP-L-fucose (MNXM731357)
Not balanced or not checked.
EC numbers: 2.4.1.-; 2.4.1.152 (4-galactosyl-N-acetylglucosaminide 3-alpha-L-fucosyltransferase); 2.4.1.65 (3-galactosyl-N-acetylglucosaminide 4-alpha-L-fucosyltransferase)

The same reaction in each source database:
- KEGG R06025: GDP-L-fucose + Paragloboside <=> GDP + III3Fuc-nLc4Cer
